Organism: Bacillus subtilis 168
Source: SubtiWiki

Genes in order:
1. ycxC (BSU_03550): unknown
2. ycxB (BSU_03540): unknown

Operon: ycxC to ycxB operon
